MNXR111650: R08069

Reaction: N(6)-(dimethylallyl)adenosine 5'-phosphate + H2O = N(6)-(Delta(2)-isopentenyl)adenosine + phosphate
Mass and charge balanced.
Compounds:
- N(6)-(dimethylallyl)adenosine 5'-phosphate (MNXM2134; chebi:57526), C15H20N5O7P, charge -2, SMILES CC(C)=CCNC1=NC=NC2=C1N=CN2[C@@H]1O[C@H](COP(=O)([O-])[O-])[C@@H](O)[C@H]1O
- H2O (WATER; mnx:WATER), H2O, charge 0, SMILES [H]O[H]
- N(6)-(Delta(2)-isopentenyl)adenosine (MNXM3661; chebi:62881), C15H21N5O4, charge 0, SMILES CC(C)=CCNC1=NC=NC2=C1N=CN2[C@@H]1O[C@H](CO)[C@@H](O)[C@H]1O
- phosphate (MNXM9; chebi:43474), HO4P, charge -2, SMILES [H]OP(=O)([O-])[O-]

The same reaction in each source database:
- KEGG R08069: N6-(delta2-Isopentenyl)-adenosine 5'-monophosphate + H2O <=> Isopentenyl adenosine + Orthophosphate
- ModelSEED rxn07858 (R08069; RXN-4313): H2O + Isopentenyl-AMP = Phosphate + Isopentenyl adenosine
- ModelSEED rxn32265 (RXN-4313; rxn1157_p): H2O + Isopentenyl-AMP = Phosphate + Isopentenyl adenosine
